Candidate Homo sapiens genes, from OCR of the figure and alias matching: NPY, AGRP, IFNG
Candidate Mus musculus genes, from OCR of the figure and alias matching: Npy, Agrp, Ifng

Caption: Schematic representation of the possible effects of intermittent fasting (IF) as an adjuvant treatment to partially rescue hypothalamic responses in obesity. Once IF prevents the pro-inflammatory effects in the hippocampus caused by LPS (), and it is also able to increase the production of β-Hydroxybutyrate (βHB) (), correlated to inflammatory control () and insulin sensitivity, it is possible to hypothesize that modulations in the microbiota may be helpful to reduce hypothalamic inflammation and increase hormonal sensitivity. Low serum leptin and insulin values during fasting contribute to an increase in the expression of AgRP and NPY. However, interestingly, the NPY mRNA expression returned to baseline values as a chronic response to IF, which may be is an adaptation to hunger. Furthermore, some studies found an increase in the expression of POMC neuropeptide, which is controversial. Such neuronal sensitivity to the IF protocol is perhaps also associated with better regulation of hypothalamic autophagic response since IF can activate the autophagic pathway in other tissues (), and autophagic flux is an essential mediator of neuropeptide responses.
Paper: Using Intermittent Fasting as a Non-pharmacological Strategy to Alleviate Obesity-Induced Hypothalamic Molecular Pathway Disruption. Luciana da Costa Oliveira, et al. Front Nutr. 2022;9:858320. PMC9014844, F3
Pathway figure: Using Intermittent Fasting as a Non-pharmacological Strategy to Alleviate Obesity-Induced Hypothalamic Molecular Pathway Disruption
